Cell wall/ other/ based on similarity

Organism: Bacillus subtilis 168
Source: SubtiWiki functional category

Parent categories: Cellular processes > Cell envelope and cell division

Genes and their functions:
- sleB (BSU_22930): degration of the spore cortex, germination
   product: spore cortex-lytic enzyme
   localization: outer surface of the inner spore membrane [PMID 23335419]
- xkdO (BSU_12680): unknown
- yabE (BSU_00400): unknown
- ybfG (BSU_02200): unknown
   product: putative pepdidoglycan binding protein
   localization: cell membrane (according to UniProt)
- ydhD (BSU_05710): unknown
   product: spore coat glycosylase
   localization: spore wall (according to Swiss-Prot)
- yngB (BSU_18180): wall teichoic acid modification and glycolipid formation under anaerobic conditions
   product: UTP-glucose-1-phosphate uridylyltransferase
   reaction: produces UDP-glucose from UTP and glucose-1-phosphate [PMID 33556370]
- yoaJ (BSU_18630): interaction with plant roots
   product: expansin
   localization: extracellular [PMID 18971341]
- yocA (BSU_19130): unknown
   localization: cell membrane (according to UniProt)
- yorM (BSU_20330): unknown
- yqbO (BSU_26030): unknown
   modification: phosphorylation on Ser-970 AND Ser-972 [PMID 17218307]
- yuiC (BSU_32070): unknown
   product: stationary phase survival protein, sporulation protein
- yycO (BSU_40280): unknown
